# 2-Formylaminobenzaldehyde
KEGG compound C03574

Properties:
* Formula: C8H7NO2
* Exact mass: 149.0477
* Mol weight: 149.15

Reactions:
* Indole + Oxygen <=> 2-Formylaminobenzaldehyde (R02338, EC 1.13.11.17)

Pathways:
* Tryptophan metabolism (map00380)

Cross-references:
* PubChem: 6366
* ChEBI: 18033
* J-GLOBAL: J892.750B
